Metabolic engineering strategy to produce FASBEs
Metabolic engineering of Saccharomyces cerevisiae for production of fatty acid short- and branched-chain alkyl esters biodiesel. Wei Suong Teo, et al. Biotechnol Biofuels. 2015;8:177. PMC4634726, F1

Metabolic engineering strategy to produce FASBEs. FASBEs can be produced by expressing a wax ester synthase (ws2 or Maqu_0168). Isobutanol pathway enzymes (Ilv2, Ilv5, Ilv3, Aro10, Adh7) were overexpressed in the mitochondria to accumulate more isobutanol and FABEs. At the same time, production of isoamyl alcohol and active amyl alcohols were also increased, resulting in increased FAIEs and FAAEs production. To boost FASBEs production, negative regulators of INO1 (Opi1, Rpd3) were deleted. Genes overexpressed are shown in green. Red crosses gene deletions

Possible Homo sapiens genes, matched automatically to the figure's text: ADH7
